Caption: Model of d-xylose sensing and signaling in S. cerevisiae compared to known d-glucose signaling events. d-Xylose may be sensed by Snf3p, but not by Rgt2p or Gpr1p. d-Xylose metabolism has been shown to result in a decreased glycolytic flux when compared to d-glucose [,], which in turn will affect the concentration and signaling strength of the glycolytic intermediates G6P (glucose-6-phosphate), F6P (fructose-6-phosphate) and F1,6bP (fructose-1,6-bis-phosphate). Hxk2p is phosphorylated in two different positions depending on the origin of the signal: phosphorylated in Ser15 by SNF1, and autophosphorylated in Ser158, triggered by absence of d-glucose and presence of d-xylose, respectively []. Dashed purple arrows: d-xylose signaling; dashed orange arrows: d-glucose signaling; black dashed arrows: downstream signaling events (irrespective of sugar stimulus); arrows with arrowheads: induction or activation; arrows with hammerheads: repression or deactivation; solid arrows: metabolic or transport reactions; circles with P: phosphorylations (the color of the circle indicate which signaling pathway controls the phosphorylation); purple pentagons: d-xylose; yellow hexagons: d-glucose. Green shapes: Snf3p/Rgt2p pathway; blue shapes: cAMP/PKA pathway; orange shapes: cAMP/PKA pathway. Partially adapted from [].
Paper: D-Xylose Sensing in Saccharomyces cerevisiae: Insights from D-Glucose Signaling and Native D-Xylose Utilizers. Daniel P. Brink, et al. Int J Mol Sci. 2021 Nov;22(22):12410. PMC8625115, F6
Pathway figure: D-Xylose Sensing in Saccharomyces cerevisiae: Insights from D-Glucose Signaling and Native D-Xylose Utilizers
